Reaction: Aldoses (MNXM491171) + H2O2 (MNXM732620) = O2 (MNXM735438) + Alditol (MNXM740827)
Not balanced or not checked.

The same reaction in each source database:
- ModelSEED: O2 + Alditol = H2O2 + Aldoses

Names: alditol oxidase
EC numbers: 1.1.3.41 (alditol oxidase)
Source identifiers: ModelSEED rxn41615
MetaNetX MNXR184147
